MNXR174263: endodeoxyribonuclease (pyrimidine dimer)

Reaction: a DNA with cyclobutane pyrimidine dimer (MNXM17370) + H2O (WATER) = 5-Phospho-terminated-DNAs (MNXM488482)
Not balanced or not checked.
Compounds:
- a DNA with cyclobutane pyrimidine dimer (MNXM17370; metacycM:DNA-With-Cyclobutane-Pyrimidine-Dimers)
- H2O (WATER; mnx:WATER), H2O, charge 0, SMILES [H]O[H]
- 5-Phospho-terminated-DNAs (MNXM488482; seedM:cpd22159), C5H7O9P2*2, charge -3, SMILES [*]OP(=O)([O-])O[C@H]1C[C@H]([*])O[C@@H]1COP(=O)([O-])[O-]
EC numbers: 3.1.25.1 (deoxyribonuclease (pyrimidine dimer))

The same reaction in each source database:
- ModelSEED rxn17824 (endodeoxyribonuclease (pyrimidine dimer); 3.1.25.1-RXN.c; T4 endonuclease V; bacteriophage T4 endodeoxyribonuclease V; deoxyribonuclease (pyrimidine dimer)): H2O + DNA-With-Cyclobutane-Pyrimidine-Dimers = 5-Phospho-terminated-DNAs
